Pathway figure: Putative mogrosides biosynthesis pathway in Siraitia grosvenorii
Paper: An efficient approach to finding Siraitia grosvenorii triterpene biosynthetic genes by RNA-seq and digital gene expression analysis. Qi Tang, et al. BMC Genomics. 2011;12:343-343. PMC3161973, F1
Text mining of the figure suggests these Homo sapiens genes: MVD, IDS, IH, CS

Caption: Putative mogrosides biosynthesis pathway in Siraitia grosvenorii. AACT: acetyl-CoA acetyltransferase, EC:2.3.1.9; HMGS: hydroxymethylglutaryl-CoA synthase, EC:2.3.3.10; HMGR: 3-hydroxy-3-methylglutaryl-coenzyme A reductase, EC:1.1.1.34; MK: mevalonate kinase, EC:2.7.1.36; PMK: phosphomevalonate kinase, EC:2.7.4.2; MVD: diphosphomevalonate decarboxylase, EC:4.1.1.33; DXS: 1-deoxy-D-xylulose-5-phosphate synthase, EC:2.2.1.7; DXR: 1-deoxy-D-xylulose-5-phosphate reductoisomerase, EC:1.1.1.267; MCT: 2-C-methyl-D-erythritol 4-phosphate cytidylyltransferase, EC:2.7.7.60; CMK: 4-diphosphocytidyl-2-C-methyl-D-erythritol kinase, EC:2.7.1.148; MCS: 2-C-methyl-D-erythritol 2,4-cyclodiphosphate synthase, EC:4.6.1.12; HDS: 4-hydroxy-3-methylbut-2-enyl diphosphate synthase, EC:1.17.7.1; IDS: 4-hydroxy-3-methylbut-2-enyl diphosphate reductase (isopentenyl/dimethylallyl diphosphate synthase), EC:1.17.1.2; IPI: isopentenyl-diphosphate delta-isomerase, EC:5.3.3.2; GPS: geranyl diphosphate synthase, EC:2.5.1.1; FPS: farnesyl diphosphate synthase/farnesyl pyrophosphate synthetase, EC:2.5.1.10; SQS: squalene synthetase; CAS: cycloartenol synthase, EC:2.5.1.21; SQE: squalene epoxidase, EC:1.14.99.7; CS: cucurbitadienol synthase, EC:5.4.99.8; P450: cytochrome P450, EC:1.14.-.-; and UDPG: UDP-glucosyltransferase, EC:2.4.1.-.
